MIBiG BGC0000131: pyrrolomycin

Organism: Streptomyces sp. UC 11065 (NCBI taxon 428401)
Biosynthetic class: PKS
Locus: EF140902.1
Annotation: completeness unknown, quality questionable.

Compounds
- pyrrolomycin: C4H2Cl2N2O2, 179.9493 Da; SMILES C1=C(C(=C(N1)Cl)Cl)[N+](=O)[O-]; bioactivity: antibacterial, antifungal; database ids pubchem:133275

Genes, in cluster order
- dox5 (ABO15872.1): 2-oxoglutarate ferredoxin oxidoreductase beta subunit. predicted role: biosynthetic, additional; domains TPP_enzyme_C
- dox6 (ABO15873.1): membrane antiporter. predicted role: transport
- dox7 (ABO15874.1): acyl-CoA dehydrogenase. predicted role: biosynthetic, additional; domains Acyl-CoA_dh_N, Acyl-CoA_dh_M, Acyl-CoA_dh_1
- dox8 (ABO15875.1): amino acid adenyltransferase. predicted role: biosynthetic, additional; domain order AMP-binding
- dox9 (ABO15876.1): flavin reductase. predicted role: biosynthetic, additional
- dox10 (ABO15877.1): acyl-carrier protein. predicted role: biosynthetic, additional; domain order ACP

References: PMID 17158935